Organism: Gallus gallus
Assembly: Heteropentamer

Components:
CHRNA10 processed chain (Neuronal acetylcholine receptor subunit alpha-10, UniProt Q9I8C7-PRO_0000000378)
CHRNA9 processed chain (Neuronal acetylcholine receptor subunit alpha-9, UniProt Q9PTS8-PRO_0000000373)

Ligands: acetylcholine (CHEBI:15355)
Evidence: biological system reconstruction evidence based on inference from background scientific knowledge used in manual assertion (ECO:0005547)
References: PMID 19126755, PMID 10353988, PMID 19481063, PMID 25460185, PMID 25193338

Complex: Neuronal nicotinic acetylcholine receptor complex, alpha9-alpha10
Complex Portal accession: CPX-225
Also called: neuronal nicotinic acetylcholine-gated receptor-channel complex; neuronal nicotinic acetylcholine-gated ion channel complex; neuronal acetylcholine receptor; alpha9-alpha10; ionotropic acetylcholine receptor complex; neuronal nicotinic acetylcholine-gated receptor complex; neuronal nicotinic acetylcholine-gated cation channel complex; neuronal nicotinic cholinergic receptor complex, alpha9-alpha10

A ligand-gated ion channel receptor complex that is sensitive to endogenous achetylcholine and exogenous antagonists such as alpha-bungarotoxin. Unlike classic nicotinic acetylcholine receptors, nicotine blocks acetylcholine-evoked currents in alpha9-alpha10 receptors giving these receptors a pharmacological profile unknown for any other nicotinic or muscarinic cholinergic receptor subtype. Ligand binding causes a conformational change of the receptor resulting in the formation of a pore that is permeable to Na+ and/or Ca2+ (inward) and K+ (outward) thereby depolarising the neuron. Upregulated by pro-inflammatory cytokines, for example TNF-alpha. Mediates fast, short-lived synaptic transmission of neurotransmitters and is more active than the alpha9 homopentamer (CPX-229). Mainly found in peripheral nervous system and non-neuronal cells, especially in the auditory system (mechanosensory hair, inner-ear tissue, the cochlea) but also in tonsils, immortalized B-cells, cultured T-cells and PBMCs, keratinocytes and in the pituitary gland. In the auditory system the subunits assemble to form the receptor that mediates synaptic transmission between efferent olivocochlear cholinergic fibers which descend from the brainstem and hair cells of the cochlea.

Properties: Pentamer with probable stoichiometry of 2:3 or 3:2. The alpha subunit always supplies the ‘plus’-side of the ligand binding interface and determines ligand affinity whilst any subunit can supply the ‘minus’-binding side which determines ligand selectivity. At least two ligand binding sides are present. Each subunit has four transmembrane domains and the transmembrane domains 2 line the channel influencing channel conductance and ion selectivity. Signal sequences guide cotranslational assembly in the ER membrane. Palmitoylation of cysteine residues during assembly influence cell-specific expression on the plasma membrane. N-linked, NH2-terminal glycosylation is required for insertion into the plasma membrane. Phosphorylation of the cytoplasmic loop regulates assembly, expression and function. MW ~290 kD for pentamer.

Gene Ontology: response to auditory stimulus (GO:0010996); membrane depolarization (GO:0051899); nicotinic acetylcholine-gated receptor-channel complex (GO:0005892); acetylcholine-gated cation channel activity (GO:0022848); acetylcholine binding (GO:0042166)